Signaling events mediated by PTP1B
Source: NCI Pathway Interaction Database, through Pathway Commons. Organism: Homo sapiens.
The pairs below are inferred automatically from reactions and complexes. Any citations are for those, not for the pair itself.

Network:
GTP affects PIK3CA [PMID 1375946, 1381348, 1655887, 1718989, 7499247, 7509794 and 56 more]; PIK3R1 [PMID 1375946, 1381348, 1655887, 1718989, 7499247, 7509794 and 62 more].
Each of hydrogen peroxide, NADPH affects PTPN1 [PMID 9624118, 11297536, 11864611, 12802338, 14966267, 15192089].
AKT1 changes the state of INS [PMID 1321126, 1599438, 8244979, 10066179, 11579209].
Each of CAPN1, ITGA2B changes the state of PTPN1 [PMID 8223493].
EGF changes the state of PTPN1 [PMID 7693694, 9355745, 9624118, 11297536, 11864611, 12802338 and 2 more].
EGFR changes the state of PTPN1 [PMID 7693694, 8999839, 9355745, 9624118, 11297536, 11864611 and 5 more].
FCGR2A changes the state of LAT [PMID 1374684, 1381348, 2466336, 2833705, 7543144, 7624799 and 126 more].
GRB2 changes the state of PIK3CA [PMID 1375946, 1381348, 1652056, 1718989, 7499247, 7513258 and 62 more]; PIK3R1 [PMID 1375946, 1381348, 1718989, 7499247, 7513258, 8383963 and 35 more]; PTPN1 [PMID 9624118, 11297536, 11864611, 12802338, 14966267, 15192089].
INS changes the state of CAV1 [PMID 12036959, 16388599, 21705337, 22031853, 25512378]; PIK3CA [PMID 1375946, 1381348, 1718989, 7499247, 7513258, 8383963 and 27 more]; PIK3R1 [PMID 1375946, 1381348, 1718989, 3511099, 7499247, 7513258 and 53 more]; PTPN1 [PMID 8999839, 9624118, 10807907, 11297536, 11864611, 12802338 and 2 more].
INSR changes the state of PIK3CA [PMID 1375946, 1381348, 1718989, 7499247, 7513258, 8383963 and 27 more]; PIK3R1 [PMID 1375946, 1381348, 1718989, 7499247, 7513258, 8383963 and 62 more]; PTPN1 [PMID 8999839, 9624118, 10807907, 11297536, 11864611, 12802338 and 2 more].
IRS1 changes the state of PIK3CA, PIK3R1 [PMID 1375946, 1381348, 1718989, 7499247, 7499365, 7513258 and 36 more]; PTPN1 [PMID 9624118, 11297536, 11864611, 12802338, 14966267, 15192089].
ITGB3 changes the state of PIK3CA, PIK3R1 [PMID 1375946, 1381348, 1718989, 7499247, 7513258, 8383963 and 27 more]; PTPN1 [PMID 8223493].
JAK2 changes the state of PIK3CA [PMID 1375946, 1381348, 1718989, 7499247, 7499365, 7508938 and 58 more]; PIK3R1 [PMID 1375946, 1381348, 1718989, 7499247, 7499365, 7508938 and 59 more]; STAT3 [PMID 7510216, 7512451, 7521688, 7574495, 7722452, 8140422 and 466 more]; STAT5A [PMID 7521688, 7537213, 7608147, 7720707, 7744007, 8197455 and 182 more]; STAT5B [PMID 7521688, 7537213, 7608147, 7720707, 7744007, 8197455 and 51 more].
Each of LEP, LEPR changes the state of STAT3 [PMID 8782827, 9405487, 10201984, 12023369, 14657353, 15522880 and 1 more].
LYN changes the state of PIK3CA, PIK3R1 [PMID 1375946, 1381348, 1718989, 7499247, 7513258, 7528218 and 29 more].
Each of PDGFB, PDGFRB changes the state of DOK1 [PMID 1652056, 7982920, 8052307, 9029085, 9307042, 9593664 and 26 more].
PTPN1 changes the state of BCAR1, CRK [PMID 9418872]; CSF1 [PMID 16477024]; EGF [PMID 9050838, 11900546, 12424235]; INS [PMID 1321126, 1599438, 8244979, 10066179, 11579209, 12612081 and 2 more]; JAK2 [PMID 8943354, 11694501, 11970898, 11970899, 12748279]; LAT [PMID 12857726]; LEP, LEPR [PMID 11694501, 11970898, 11970899]; PDGFB [PMID 12424235]; PIK3CA, PIK3R1 [PMID 1375946, 1381348, 1718989, 7499247, 7513258, 8383963 and 27 more].
RHOA changes the state of PIK3CA [PMID 1375946, 1381348, 1655887, 1718989, 7499247, 7509794 and 34 more]; PIK3R1 [PMID 1375946, 1381348, 1655887, 1718989, 7499247, 7509794 and 40 more].
SHC1 changes the state of PIK3CA [PMID 1375946, 1381348, 1652056, 1718989, 7499247, 7508938 and 67 more]; PIK3R1 [PMID 1375946, 1381348, 1718989, 7499247, 7508938, 7513258 and 39 more]; PTPN1 [PMID 9624118, 11297536, 11864611, 12802338, 14966267, 15192089].
SOCS3 changes the state of JAK2 [PMID 7510216, 7512451, 7521688, 8140422, 8548812, 8626374 and 9 more]; LEPR [PMID 8548812, 10514492, 15541651]; LEP [PMID 8548812, 10514492].
SPRY2 changes the state of PTPN1 [PMID 12414790].
SRC changes the state of JAK2 [PMID 8611693, 9111318, 9438854, 10358045, 11369651, 11773439 and 4 more].
TYK2 changes the state of STAT3 [PMID 7510216, 7512451, 7521688, 7722452, 8140422, 8626374 and 50 more].
AKT1 controls phosphorylation of INSR [PMID 1321126, 1599438, 8244979, 10066179, 11579209].
Each of BLK, FGR, FYN, HCK, LCK, LYN, YES1 controls phosphorylation of TRPV6.
EGF controls phosphorylation of CAV1 [PMID 12036959, 16388599]; PTPN1 [PMID 7693694, 9355745].
EGFR controls phosphorylation of CAV1 [PMID 12036959, 16388599]; PTPN1 [PMID 7693694, 8999839, 9355745, 20562096, 25814448].
INS controls phosphorylation of CAV1 [PMID 12036959, 16388599]; DOK1 [PMID 11551902, 14766979]; PTPN1 [PMID 8999839, 10807907].
INSR controls phosphorylation of CAV1 [PMID 12036959, 16388599]; DOK1 [PMID 10688886, 11551902, 14766979, 15570572, 15592455, 16094384 and 20 more]; PTPN1 [PMID 8999839, 10807907].
IRS1 controls phosphorylation of CAV1 [PMID 12036959, 16388599].
JAK2 controls phosphorylation of STAT3 [PMID 7722452, 8626374, 8631962, 8782827, 9038232, 9153303 and 435 more]; STAT5A [PMID 7537213, 7720707, 8671609, 8977232, 9153303, 9389692 and 147 more]; STAT5B [PMID 7537213, 7720707, 8671609, 8977232, 9153303, 9389692 and 15 more].
Each of LEP, LEPR controls phosphorylation of STAT3 [PMID 8782827, 10201984, 12023369, 14657353, 15522880, 16622035].
Each of PDGFB, PDGFRB controls phosphorylation of DOK1 [PMID 14766979].
Each of PIK3CA, PIK3R1 controls phosphorylation of STAT3 [PMID 8782827, 10201984, 12023369, 12681450, 14657353, 15522880 and 1 more].
Each of PRL, PRLR controls phosphorylation of JAK2 [PMID 11773439, 17158356].
PTPN1 controls phosphorylation of CAV1 [PMID 12176037, 16388599]; CSF1R [PMID 16477024]; DOK1, STAT5B; EGFR [PMID 9050838, 11900546, 12424235]; INSR [PMID 1321126, 1599438, 8244979, 8995282, 9609117, 10066179 and 6 more]; JAK2 [PMID 8943354, 11694501, 11970898, 11970899, 12748279]; PDGFRB [PMID 12424235, 14966296, 16971512]; SRC [PMID 7532003, 10428027, 11007774, 11346638, 15866871, 16005629 and 2 more]; STAT5A [PMID 10993888]; TYK2 [PMID 11694501, 12748279].
RHOA controls phosphorylation of PTPN1 [PMID 16644720].
SOCS3 controls phosphorylation of JAK2, LEPR [PMID 8548812, 10514492].
SRC controls phosphorylation of CAV1 [PMID 8632005, 11075810, 11805080, 12036959, 12135605, 12529448 and 58 more]; JAK2 [PMID 11773439, 17158356]; TRPV6.
TYK2 controls phosphorylation of STAT3 [PMID 7722452, 8782827, 9038232, 9153303, 10201984, 10433356 and 22 more].
AKT1 controls transport of INSR [PMID 1321126, 1599438, 8244979, 10066179, 11579209].
PTPN1 controls transport of INSR [PMID 1321126, 1599438, 8244979, 10066179, 11579209, 12612081 and 2 more].
Each of JAK2, LEPR controls expression of SOCS3 [PMID 10514492].
Each of PRL, PRLR, PTPN1 controls expression of CSN2.
STAT3 controls expression of SOCS3 [PMID 10514492, 14712222, 15735721, 15950906, 16007214, 16081048 and 11 more].
YBX1 controls expression of PTPN1 [PMID 12554649].
Found in complexes with one another: ABL1, GRB2, PTPN1.
Found in complexes with one another: GRB2, IRS1, PTPN1 [PMID 16621671, 16998536].
Found in complexes with one another: AKT1, PTPN1.
Found in complexes with one another: BCAR1, PTPN1.
Found in complexes with one another: CDH2, PTPN1.
Found in complexes with one another: PTPN1, TRPV6.
Found in complexes with one another: INS, INSR, IRS1 [PMID 11604231, 11897402, 16307172, 16998536, 17097148, 17988211].
Found in complexes with one another: INS, INSR, SHC1 [PMID 11377828, 16916571].
Found in complexes with one another: BCAR1, CRK [PMID 11071869, 11146654, 17038317].
Found in complexes with one another: JAK2, LEP, LEPR [PMID 12039028, 15541651].
Found in complexes with one another: CSF1, CSF1R.
Found in complexes with one another: EGF, EGFR.
Found in complexes with one another: ITGA2B, ITGB3 [PMID 8132607, 8663236, 9030514, 9169439, 10429193, 10684262 and 5 more].
Found in complexes with one another: PDGFB, PDGFRB [PMID 7679113, 11331882, 14681455, 15207811, 18483217].
Found in complexes with one another: PIK3CA, PIK3R1 [PMID 10372961, 10508235, 11114738, 13678960, 14681455, 15689573 and 7 more].
Found in complexes with one another: PRL, PRLR [PMID 16556730].

Genes (49): ABL1, AKT1, BCAR1, BLK, CAPN1, CAV1, CDH2, CRK, CSF1, CSF1R, CSN2, DOK1, EGF, EGFR, FCGR2A, FGR, FYN, GRB2, HCK, INS, INSR, IRS1, ITGA2B, ITGB3, JAK2, LAT, LCK, LEP, LEPR, LYN, PDGFB, PDGFRB, PIK3CA, PIK3R1, PRL, PRLR, PTPN1, RHOA, SHC1, SOCS3, SPRY2, SRC, STAT3, STAT5A, STAT5B, TRPV6, TYK2, YBX1, YES1
Small molecules (3): GTP; NADPH; hydrogen peroxide